Organism: Homo sapiens
Source: TRRUST v2
Content: regulatory links found by sentence-based text mining and checked by hand

Targets, direction not stated (2):
- FGF1 (fibroblast growth factor 1): PMID 22415835
- IL5RA (interleukin 5 receptor subunit alpha): PMID 10330134, 10706293

Transcription factor: RFX2 (regulatory factor X2)
